Text mining of the figure suggests these Homo sapiens genes: TENT4B, TAB2, MAP3K7, NR2C2, MAP2K4, MAPK8, MAPK9, MAPK10

Caption: In HD, YY1 protein is recruited by CAG RNA foci and polyQ protein aggregates and this results in the derepression of PAPD5 transcription. Upregulation of PAPD5 expression leads to the induction of TAB2, which triggers TAK1-MKK4-JNK-caspase cascade, and eventually results in caspase-3 activation and neuronal cell death. Created in BioRender. Chen, S. (2025) https://BioRender.com/d62n794
Paper: Mutant huntingtin induces neuronal apoptosis via derepressing the non-canonical poly(A) polymerase PAPD5. Zhefan Stephen Chen, et al. Nat Commun. 2025;16(NA). PMC11982267, F10
Pathway figure: Proposed model for PAPD5-mediated TAK1-MKK4-JNK pro-apoptotic signaling pathway in HD
